TMEM106B
Organism: Homo sapiens

Complexes listed under this subunit:
1. TMEM106B x3 [PDB; PDB:8otd, PDB:7sar, PDB:7u12, PDB:7sas, PDB:7qwl, PDB:7u13, PDB:9fnb, PDB:7u16]